Gnal (MGI:MGI:95774)
Organism: Mus musculus
Type: Gene Ontology causal activity model

Annotated activities:
- Gnal has GTPase activity [PMID 2508088]
- Gnal acts causally upstream of or within response to amphetamine [PMID 11404425]
- Gnal acts causally upstream of or within adenylate cyclase-activating dopamine receptor signaling pathway (occurs in corpus striatum) [PMID 17194762]
- Gnal acts causally upstream of or within adenylate cyclase-activating G protein-coupled receptor signaling pathway [PMID 2499043]
- Gnal acts causally upstream of or within activation of adenylate cyclase activity [PMID 12488442]
- Gnal acts causally upstream of or within G protein-coupled receptor signaling pathway [PMID 2508088]
- Gnal acts causally upstream of or within response to caffeine [PMID 11404425]
- Gnal acts causally upstream of or within sensory perception of smell [PMID 9459443]
Other statements:
- Gnal (part of heterotrimeric G-protein complex) [PMID 2508088]